Organism: Shewanella baltica (strain OS195)

Sub-pathway: 5-amino-1-(5-phospho-D-ribosyl)imidazole from N(2)-formyl-N(1)-(5-phospho-D-ribosyl)glycinamide
Step 2 of 2: Phosphoribosylformylglycinamidine cyclo-ligase, gene purM (Sbal195_1773), UniProt A9KY38, EC 6.3.3.1
  2-formamido-N(1)-(5-O-phospho-beta-D-ribosyl)acetamidine + ATP = 5-amino-1-(5-phospho-beta-D-ribosyl)imidazole + ADP + phosphate + H(+) [RHEA:23032]
  Location: Cytoplasm
  Evidence for the pathway: by sequence model

Sub-pathway: 5-amino-1-(5-phospho-D-ribosyl)imidazole-4-carboxamide from 5-amino-1-(5-phospho-D-ribosyl)imidazole-4-carboxylate
Step 1 of 2: Phosphoribosylaminoimidazole-succinocarboxamide synthase, gene purC (Sbal195_0551), UniProt A9KZH0, EC 6.3.2.6
  5-amino-1-(5-phospho-D-ribosyl)imidazole-4-carboxylate + L-aspartate + ATP = (2S)-2-[5-amino-1-(5-phospho-beta-D-ribosyl)imidazole-4-carboxamido]succinate + ADP + phosphate + 2 H(+) [RHEA:22628]
  Evidence for the pathway: by sequence model

Pathway: IMP biosynthesis via de novo pathway (purine metabolism) in Shewanella baltica (strain OS195).
